Pathway: D-tagatose 6-phosphate degradation
Organism: Escherichia coli O1:K1 / APEC

Class: Carbohydrate metabolism

Sub-pathway: D-glyceraldehyde 3-phosphate and glycerone phosphate from D-tagatose 6-phosphate
Step 2 of 2: D-tagatose-1,6-bisphosphate aldolase subunit GatY, gene gatY (Ecok1_20080), UniProt A1ACW2, EC 4.1.2.40
  D-tagatofuranose 1,6-bisphosphate = D-glyceraldehyde 3-phosphate + dihydroxyacetone phosphate [RHEA:22948]
  Cofactors: Zn(2+)
  Function: Catalytic subunit of the tagatose-1,6-bisphosphate aldolase GatYZ, which catalyzes the reversible aldol condensation of dihydroxyacetone phosphate (DHAP or glycerone-phosphate) with glyceraldehyde 3-phosphate (G3P) to produce tagatose 1,6-bisphosphate (TBP). Requires GatZ subunit for full activity and stability. Is involved in the catabolism of galactitol.
  Evidence for the pathway: by sequence model
Step 2 of 2: D-tagatose-1,6-bisphosphate aldolase subunit GatZ, gene gatZ (Ecok1_20070), UniProt A1ACW1
  Function: Component of the tagatose-1,6-bisphosphate aldolase GatYZ that is required for full activity and stability of the Y subunit. Could have a chaperone-like function for the proper and stable folding of GatY. When expressed alone, GatZ does not show any aldolase activity. Is involved in the catabolism of galactitol.
  Evidence for the pathway: by sequence model
Step 2 of 2: D-tagatose-1,6-bisphosphate aldolase subunit KbaY, gene kbaY (Ecok1_31420), UniProt A1AG46, EC 4.1.2.40
  D-tagatofuranose 1,6-bisphosphate = D-glyceraldehyde 3-phosphate + dihydroxyacetone phosphate [RHEA:22948]
  Cofactors: Zn(2+)
  Function: Catalytic subunit of the tagatose-1,6-bisphosphate aldolase KbaYZ, which catalyzes the reversible aldol condensation of dihydroxyacetone phosphate (DHAP or glycerone-phosphate) with glyceraldehyde 3-phosphate (G3P) to produce tagatose 1,6-bisphosphate (TBP). Requires KbaZ subunit for full activity and stability.
  Evidence for the pathway: by sequence model
Step 2 of 2: D-tagatose-1,6-bisphosphate aldolase subunit KbaZ, gene kbaZ (Ecok1_31350), UniProt A1AG39
  Function: Component of the tagatose-1,6-bisphosphate aldolase KbaYZ that is required for full activity and stability of the Y subunit. Could have a chaperone-like function for the proper and stable folding of KbaY. When expressed alone, KbaZ does not show any aldolase activity.
  Evidence for the pathway: by sequence model
